Organism: Pseudomonas aeruginosa PAO1
Location: Cytoplasmic
General function: oxidation-reduction process, metabolic process
Specific function: acyl-CoA dehydrogenase activity, oxidoreductase activity, acting on the CH-CH group of donors, flavin adenine dinucleotide binding

## Reactions
a 2,3,4-saturated fatty acyl CoA + an oxidized electron-transfer flavoprotein + H + => a trans-2-enoyl-CoA + a reduced electron-transfer flavoprotein
a 2,3,4-saturated fatty acyl CoA + an oxidized electron-transfer flavoprotein + H+ => a trans-2-enoyl-CoA + a reduced electron-transfer flavoprotein

## Gene Ontology
Function: acyl-CoA dehydrogenase activity; oxidoreductase activity, acting on the CH-CH group of donors; flavin adenine dinucleotide binding
Process: oxidation-reduction process; metabolic process

Protein: probable acyl-CoA dehydrogenase (PA0508)